Reaction: NAD+ + 3-Phenyl-1-propanol <-> NADH + H+ + 3-Phenyl-1-propanone (SABIO-RK)

Brevibacterium sp.: alcohol dehydrogenase (EC 1.1.1.1). Source: Purification and characterization of the alcohol dehydrogenase with a broad substrate specificity originated from 2-phenylethanol-assimilating Brevibacterium sp. KU 1309 (PMID 16243283).
  NAD+ + 3-Phenyl-1-propanol => NADH + H+ + 3-Phenyl-1-propanone; rate law Michaelis-Menten; pH 10.4, 25 °C; concentration(NAD+) 0.0005 M, Km(3-Phenyl-1-propanol) 3.3e-05 M
Homo sapiens: alcohol dehydrogenase (EC 1.1.1.1), ADH4 (P08319). Source: Physical and enzymatic properties of a class II alcohol dehydrogenase isozyme of human liver: pi-ADH (PMID 6397223).
  3-Phenyl-1-propanol + NAD+ => H+ + NADH + 3-Phenyl-1-propanone; tissue liver; pH 10, 25 °C; kcat 7.5 s^-1, concentration(NAD+) 0.0024 M, kcat/Km(3-Phenyl-1-propanol) 2.333e+05 M^-1 s^-1, Km(3-Phenyl-1-propanol) 3.2e-05 M